The Chromogranin B/Secretogranin-1 (CB/S1) Family (TC 1.A.139)
============================================================

Transporter Classification Database family. Class 1: Channels/Pores; subclass 1.A: α-Type Channels.

The Chromogranin-B/Secretogranin-1 (CB/S1) Family Chloride loaders and extruders are expressed in both cell surfaces and intracellular membranes. Large-conductance, highly selective Cl- channels, formed by membrane-bound chromogranin B (CHGB), which differs from all other known anion channels of conventional transmembrane topology, and is distributed in plasma membranes, endomembrane systems, endosomal, and endolysosomal compartments. Jiang and Yadav 2022 discussed the potential physiological importance of the CHGB channels to Cl- homeostasis, cellular excitability and volume control as well as cation uptake and release at the cellular and subcellular levels.